Pathway figure: MiRNAs in key phases of diabetic wound healing
Paper: The emerging modulators of non-coding RNAs in diabetic wound healing. Sis Aghayants, et al. Front Endocrinol (Lausanne). 2024;15(NA). PMC11493653, F2
Possible Homo sapiens genes, matched automatically to the figure's text: STAT3, MMP1, PDGFD, MIR335

Caption: Roles of miRNAs in key phases of diabetic wound healing. MiRNAs modulate key pathways to promote wound healing. The inhibition of NF-κB and activation of the PI3K/AKT signaling pathway are critical, with signal transducer and activator of STAT3 playing a pivotal role in promoting M2 macrophage polarization through pathways such as DYRK1A/STAT3 and JAK2/STAT3. VEGF regulation is crucial, involving pathways like HIF1A/VEGF, VEGF-AKT/eNOS, and VEGF-induced activation of the p38MAPK signaling pathway, which facilitates blood vessel formation. The Wnt/β-catenin pathway is essential for the proliferation and migration of keratinocytes and fibroblasts, crucial for effective re-epithelialization of the wound. MMPs such as MMP-9 and MMP-1 play dual roles in diabetic wound healing. Their effects can be beneficial or detrimental depending on the healing phase. PDGFD is highlighted for its positive impact on fibroblast proliferation and migration, contributing to effective ECM remodeling. Blue denotes miRNAs promoting specific processes, while red indicates those impairing them. Micro RNAs (miRNAs); signal transducer and activator of transcription 3 (STAT3); phosphatidylinositol-3 kinase-AKT (PI3K-AKT); signal transducer and activator of transcription 3 (STAT3); nuclear factor-kappa B (NF-kB); matrix metalloproteinase-1 (MMP-1); matrix metalloproteinase-9 (MMP-9); platelet-derived growth factor D (PDGFD); extracellular matrix (ECM); vascular endothelial growth factor (VEGF); epidermal growth factor (EGF); fibroblast growth factor (FGF)
